andrastin A biosynthetic gene cluster (FunBGCs FBGC00005)

Organism: Penicillium rubens Wisconsin 54-1255
Core enzymes: NR-PKS, TC (Pyr4), PT (UbiA)

Genes, in cluster order
- adrA (Pc22g22820; XP_002566176.1; 512 aa, -): cytochrome P450 monooxygenase AdrA
- adrB (Pc22g22830; XP_002566177.1; 213 aa, -): hypothetical protein AdrB
- adrC (Pc22g22840; XP_002566178.1; 1442 aa, -): ABC transporter AdrC
- adrD (Pc22g22850; XP_002566179.1; 2496 aa, +): polyketide synthase AdrD
- adrE (Pc22g22860; XP_002566180.1; 336 aa, -): ketoreductase AdrE
- adrF (Pc22g22870; XP_002566181.1; 255 aa, +): short-chain dehydrogenase/reductase AdrF
- adrG (Pc22g22880; XP_002566182.1; 325 aa, -): UbiA-like prenyltransferase AdrG
- adrH (Pc22g22890; XP_002566183.1; 451 aa, -): FAD-dependent monooxygenase AdrH
- adrI (Pc22g22900; XP_002566184.1; 247 aa, -): terpene cyclase AdrI
- adrJ (Pc22g22910; XP_002566185.1; 497 aa, -): acetyltransferase AdrJ
- adrK (Pc22g22920; XP_002566186.1; 277 aa, -): methyltransferase AdrK

References: doi:10.1016/j.tet.2013.07.029